Enzyme: Transferred to 1.1.2.6
EC 1.1.99.23
Class: Oxidoreductases > Acting on the CH-OH group of donors > With unknown physiological acceptors

Comment:
  Transferred entry: polyvinyl-alcohol dehydrogenase (acceptor). Now EC 1.1.2.6, polyvinyl alcohol dehydrogenase (cytochrome)

History:
  EC 1.1.99.23 created 1989, deleted 2010
